EC 1.14.14.55: quinine 3-monooxygenase (BRENDA)
Reaction: Quinine + [reduced NADPH-hemoprotein reductase] + O2 = 3-hydroxyquinine + [oxidized NADPH-hemoprotein reductase] + H2O
Class: Oxidoreductases > Acting on paired donors, with incorporation or reduction of molecular oxygen > With reduced flavin or flavoprotein as one donor, and incorporation of one atom of oxygen into the other donor
Synonyms: CYP2C19, CYP3A, CYP3A4, CYPIIIA4, cytochrome P450 isoform, NF-25, Nifedipine oxidase, P450-PCN1, quinine 3-hydroxylase, Quinine 3-monooxygenase, quinine monooxygenase
KEGG pathways: Drug metabolism - cytochrome P450

Protein in Homo sapiens: human [Zhao 1996, Zhao 1997a, Zhao 1997b, Relling 1992]; studied in [Mirghani 2006, Allqvist 2007, Zhang 1997, Zhao 1997c, Wanwimolruk 2002, Mirghani 1999, Mirghani 2002, Mirghani 2003, Igbinoba 2015]; CYP3A4 (P08684) [Wanwimolruk 2009, Diczfalusy 2008]
Natural substrates and products in Homo sapiens: quinine + NADPH + O2 -> 3-hydroxyquinine + NADP+ + H2O (quinine is used for treatment of severe forms of Plasmodium falciparum malaria, phenotyping of two different populations, overview) [Mirghani 2006]; quinine + [reduced NADPH-hemoprotein reductase] + O2 -> 3-hydroxyquinine + [oxidized NADPH-hemoprotein reductase] + H2O [Allqvist 2007, Zhang 1997, Zhao 1997c, Wanwimolruk 2002, Mirghani 1999, Mirghani 2002, Mirghani 2003, Igbinoba 2015]
Substrates and products in Homo sapiens: quinine + NADPH + O2 -> 3-hydroxyquinine + NADP+ + H2O [Zhao 1996, Zhao 1997a, Zhao 1997b, Mirghani 2006]; etoposide + NADPH + O2 -> 3'-demethyletoposide + NADP+ + H2O [Zhao 1997a, Relling 1992]; teniposide + [reduced NADPH-hemoprotein reductase] + O2 -> teniposide catechol + [oxidized NADPH-hemoprotein reductase] + ? [Relling 1992]; quinine + [reduced NADPH-hemoprotein reductase] + O2 -> 3-hydroxyquinine + [oxidized NADPH-hemoprotein reductase] + H2O [Wanwimolruk 2009, Diczfalusy 2008]; tacrolimus + [reduced NADPH-hemoprotein reductase] + O2 -> ? [Zhao 1997c]
Cofactors in Homo sapiens: NADPH [Mirghani 2006, Allqvist 2007, Wanwimolruk 2009, Diczfalusy 2008]
Activators (+) in Homo sapiens: alpha-naphthoflavone [Zhao 1997b]; diazepam [Zhao 1997b]; grape seed extract (some brands cause minor activation of CYP3A4) [Wanwimolruk 2009]; 2-naphthoflavone (0.05 mM 2-naphthoflavone activates the enzyme (about 40%) in the presence of high substrate concentrations (0.5 mM)) [Zhang 1997]; not activated by 0.025 mM 2-naphthoflavone [Zhao 1997c]
Inhibitors (-) in Homo sapiens: anti-CYP2C antibodies (inhibition of 20%) [Zhao 1996]; anti-CYP3A4 antibodies (inhibition of 72%) [Zhao 1996]; ketoconazole (maximum inhibition of 90% at 0.0005 mM) [Zhao 1996]; S-mephenytoin (maximum inhibition of 74% at 0.12 mM) [Zhao 1996]; troleandomycin (maximum inhibition of 70% at 0.08 mM) [Zhao 1996]; etoposide (maximum inhibition of quinine 3-hydroxylation of 60% at 0.1 mM) [Zhao 1997a]; ketoconazole (maximum inhibition of 90% at 0.001 mM) [Zhao 1997a]; Quinine (maximum inhibition of etoposide 3'-demethylation of 52% at 0.1 mM) [Zhao 1997a]; troleandomycin (maximum inhibition of 80% at 0.1 mM) [Zhao 1997a]; anti-CYP3A4 antibodies [Zhao 1997b]; doxycyclin [Zhao 1997b]; ketoconazole (maximum inhibition of 90%) [Zhao 1997b]; p-nitrophenol (inhibition observed but not quantified) [Zhao 1997b]; primaquine [Zhao 1997b, Zhao 1997c]; S-mephenytoin [Zhao 1997b]; tetracyclin [Zhao 1997b]; troleandomycin (maximum inhibition of 70%) [Zhao 1997b]; ketoconazole (i.e. KTZ, is a antifungal drug, known as an inhibitor of, especially, the CYP3A subfamily, KTZ racemate and four separate enantiomers are evaluated for their selectivity in inhibiting quinine metabolism) [Allqvist 2007]; ketoconazole 2R,4R enantiomer [Allqvist 2007]; ketoconazole 2R,4S enantiomer [Allqvist 2007]; ketoconazole 2S,4R enantiomer [Allqvist 2007]; ketoconazole 2S,4S enantiomer [Allqvist 2007]; grape seed extract (inhibition ranges from 6.4% to 26.8% dependent on the product) [Wanwimolruk 2009]; green tea extract (most pronounced inhibition of CYP3A4, which ranges from 5.6% to 89.9% dependent on the product) [Wanwimolruk 2009]; ginseng products have little to no effect on the activity of CYP3A4 [Wanwimolruk 2009]; 2-naphthoflavone (0.05 mM 2-naphthoflavone is inhibitory (about 60%) in the presence of low substrate concentrations (0.1 mM)) [Zhang 1997]; erythromycin (about 45% inhibition at 0.01 mM) [Zhang 1997]; midazolam (specific inhibitor, about 25% inhibition at 0.01 mM) [Zhang 1997]; troleandomycin (about 95% inhibition at 0.01 mM) [Zhang 1997]; cimetidine [Zhao 1997c]; diltiazem [Zhao 1997c]; doxycycline [Zhao 1997c]; erythromycin [Zhao 1997c]; hydralazine [Zhao 1997c]; ketoconazole [Zhao 1997c, Mirghani 1999]; not inhibited by lignocaine, pyrimethamine, dapsone, chloroquine, diazepam, norfloxacin, proguanil, cycloguanil, and 4-chlorophenylbiguanide [Zhao 1997c]; nifepidine [Zhao 1997c]; oleandomycin [Zhao 1997c]; Omeprazole [Zhao 1997c, Mirghani 2003]; tetracycline [Zhao 1997c]
Inhibitors (-) in Homo sapiens: troleandomycin [Zhao 1997c, Wanwimolruk 2002]; verapamil [Zhao 1997c]; not inhibited by fluvoxamine [Mirghani 1999, Mirghani 2002]; ketoconazole (complete inhibition at 0.1 mM) [Mirghani 2002]; troleandomycin (complete inhibition at 0.08 mM) [Mirghani 2002]; enzyme activity is not significantly altered following low or high dose of Nigeria honey [Igbinoba 2015]
Ki in Homo sapiens: 0.11 mM for midazolam (at pH 7.4 and 37°C) [Zhang 1997]
IC50 in Homo sapiens: 0.004 mM for ketoconazole 2S,4S enantiomer (pH 7.4, 37°C) [Allqvist 2007]; 0.01 mM for ketoconazole racemate (pH 7.4, 37°C) [Allqvist 2007]; 0.011 mM for ketoconazole 2S,4R enantiomer (pH 7.4, 37°C) [Allqvist 2007]; 0.014 mM for ketoconazole 2R,4S enantiomer (pH 7.4, 37°C) [Allqvist 2007]; 0.023 mM for ketoconazole 2R,4R enantiomer (pH 7.4, 37°C) [Allqvist 2007]; 0.000026 mM for ketoconazole (at pH 7.4 and 37°C) [Zhao 1997c]; 0.0083 mM for troleandomycin (at pH 7.4 and 37°C) [Zhao 1997c]; 0.017 mM for doxycycline (at pH 7.4 and 37°C) [Zhao 1997c]; 0.018 mM for Omeprazole (at pH 7.4 and 37°C) [Zhao 1997c]; 0.02 mM for primaquine (at pH 7.4 and 37°C) [Zhao 1997c]; 0.029 mM for tetracycline (at pH 7.4 and 37°C) [Zhao 1997c]; 0.038 mM for nifepidine (at pH 7.4 and 37°C) [Zhao 1997c]; 0.061 mM for erythromycin (at pH 7.4 and 37°C) [Zhao 1997c]; 0.064 mM for verapamil (at pH 7.4 and 37°C) [Zhao 1997c]; 0.097 mM for cimetidine (at pH 7.4 and 37°C) [Zhao 1997c]; 0.127 mM for diltiazem (at pH 7.4 and 37°C) [Zhao 1997c]; 0.143 mM for oleandomycin (at pH 7.4 and 37°C) [Zhao 1997c]; 0.197 mM for hydralazine (at pH 7.4 and 37°C) [Zhao 1997c]
KM in Homo sapiens: 0.046 mM for Quinine (recombinant CYP2C19) [Zhao 1996]; 0.106 mM for Quinine (between 0.08 mM and 0.145 mM in 10 different human livers) [Zhao 1996]; 0.114 mM for Quinine (recombinant CYP3A4) [Zhao 1996]; 0.105 mM for Quinine [Zhao 1997b]; for tenoposide (between 0.0197 mM and 0.0435 mM) [Relling 1992]; for etoposide (between 0.0421 mM and 0.1151 mM) [Relling 1992]; kinetics [Allqvist 2007]; 0.00083 mM for Quinine (at pH 7.4 and 37°C) [Zhang 1997]
kcat in Homo sapiens: 0.00327 s-1 for Quinine (recombinant CYP2C19) [Zhao 1996]; 0.125 s-1 for Quinine (recombinant CYP3A4) [Zhao 1996]
Function in Homo sapiens: physiological function (differences in the activity of both CYP3A4 and CYP3A5 in Koreans, Swedes and Tanzanians. Both 4beta-hydroxycholesterol and quinine/3-hydroxyquinine metabolic ratio show a higher CYP3A activity in women than in men) [Diczfalusy 2008]
Localisation in Homo sapiens: microsome [Zhao 1996, Zhao 1997a, Zhao 1997b, Relling 1992, Allqvist 2007, Wanwimolruk 2009, Zhang 1997, Zhao 1997c, Mirghani 2002]
Source tissue in Homo sapiens: liver [Zhao 1996, Zhao 1997a, Zhao 1997b, Relling 1992, Allqvist 2007, Wanwimolruk 2009, Zhang 1997, Zhao 1997c, Wanwimolruk 2002, Mirghani 2002, Mirghani 2003]; blood [Diczfalusy 2008]; blood plasma [Mirghani 1999]; urine [Mirghani 1999]
Variants in Homo sapiens: A6986AG (single nucleotide polymorphism responsible for different CYP3A genotypes, CYP3A5 allele and genotype frequency in the populations, overview) [Mirghani 2006]; the CYP3A5 genotype has significant effect on quinine 3-hydroxylation in black Tanzanians, who have lower total CYP3A activity compared to a population of Swedish caucasians, overview [Mirghani 2006]
pH optimum in Homo sapiens: 7.4 (assay at) [Allqvist 2007]
Temperature optimum in Homo sapiens: 37 °C (assay at) [Allqvist 2007]
Cloning in Homo sapiens: expression of CYP3A4 in human B lymphoblastoid cell line AHH-1 [Zhao 1996]; genes CYP3A5 and CYP3A4, DNA sequence determination, genotyping of two different human populations revealing the CYP3A5 and the CYP3A4 genotypes [Mirghani 2006]
Purification in Homo sapiens: native enzyme partially by microsome preparation [Allqvist 2007]
Application in Homo sapiens: medicine (green tea extract use may cause significant interactions with drugs metabolized by CYP3A4. Effect on CYP3A4 varies among different brands of green tea extract, possibly due to variations in their content of the herbal product's active ingredients) [Wanwimolruk 2009]; medicine (plasma concentration of 4beta-hydroxycholesterol may be used as an endogenous marker of CYP3A activity) [Diczfalusy 2008]
Names used in Homo sapiens: CYP3A [Mirghani 2006, Zhang 1997]; CYP3A4 [Allqvist 2007, Wanwimolruk 2009, Diczfalusy 2008, Zhao 1997c, Wanwimolruk 2002, Mirghani 1999, Mirghani 2002, Mirghani 2003, Igbinoba 2015]; quinine monooxygenase [Mirghani 1999]

Protein in Canis lupus familiaris: dog [Zhao 1997b]
Substrates and products in Canis lupus familiaris: quinine + NADPH + O2 -> 3-hydroxyquinine + NADP+ + H2O [Zhao 1997b]
Activators (+) in Canis lupus familiaris: alpha-naphthoflavone [Zhao 1997b]; diazepam [Zhao 1997b]
Inhibitors (-) in Canis lupus familiaris: anti-CYP3A4 antibodies (inhibition of 92%) [Zhao 1997b]; Chloroquin [Zhao 1997b]; doxycyclin [Zhao 1997b]; ketoconazole (maximum inhibition of 88%) [Zhao 1997b]; primaquine [Zhao 1997b]; tetracyclin [Zhao 1997b]; troleandomycin (maximum inhibition of 93%) [Zhao 1997b]
KM in Canis lupus familiaris: 0.138 mM for Quinine [Zhao 1997b]
Localisation in Canis lupus familiaris: microsome [Zhao 1997b]
Source tissue in Canis lupus familiaris: liver [Zhao 1997b]

Protein in Rattus norvegicus: rat [Zhao 1997b]
Substrates and products in Rattus norvegicus: quinine + NADPH + O2 -> 3-hydroxyquinine + NADP+ + H2O [Zhao 1997b]
Inhibitors (-) in Rattus norvegicus: alpha-naphthoflavone [Zhao 1997b]; anti-CYP3A4 antibodies (inhibition of 84%) [Zhao 1997b]; Chloroquin [Zhao 1997b]; diazepam [Zhao 1997b]; doxycyclin [Zhao 1997b]; ketoconazole (maximum inhibition of 91%) [Zhao 1997b]; primaquine [Zhao 1997b]; tetracyclin [Zhao 1997b]; troleandomycin (maximum inhibition of 66%) [Zhao 1997b]
KM in Rattus norvegicus: 0.0227 mM for Quinine [Zhao 1997b]
Localisation in Rattus norvegicus: microsome [Zhao 1997b]
Source tissue in Rattus norvegicus: liver [Zhao 1997b]

Protein in Mus musculus: mouse [Zhao 1997b]
Substrates and products in Mus musculus: quinine + NADPH + O2 -> 3-hydroxyquinine + NADP+ + H2O [Zhao 1997b]
Inhibitors (-) in Mus musculus: alpha-naphthoflavone [Zhao 1997b]; anti-CYP3A4 antibodies (inhibition of 96%) [Zhao 1997b]; diazepam [Zhao 1997b]; ketoconazole (maximum inhibition of 94%) [Zhao 1997b]; p-nitrophenol (inhibits more than 75% at 10 mM) [Zhao 1997b]; S-mephenytoin (inhibits more than 70% at 0.5 mM) [Zhao 1997b]; sulfaphenazole (inhibits more than 50% at 0.1 mM) [Zhao 1997b]; troleandomycin (maximum inhibition of 85%) [Zhao 1997b]
KM in Mus musculus: 0.0297 mM for Quinine [Zhao 1997b]
Localisation in Mus musculus: microsome [Zhao 1997b]
Source tissue in Mus musculus: liver [Zhao 1997b]

Protein in Pygoscelis adeliae: studied in [Numata 2004]
Natural substrates and products in Pygoscelis adeliae: quinine + [reduced NADPH-hemoprotein reductase] + O2 -> 3-hydroxyquinine + [oxidized NADPH-hemoprotein reductase] + H2O [Numata 2004]
Inhibitors (-) in Pygoscelis adeliae: 2-naphthoflavone (about 20% inhibition at 0.05 mM) [Numata 2004]; midazolam (about 75% inhibition at 0.05 mM) [Numata 2004]; troleandomycin (about 10% inhibition at 0.05 mM) [Numata 2004]
Localisation in Pygoscelis adeliae: microsome [Numata 2004]
Source tissue in Pygoscelis adeliae: liver [Numata 2004]
Names used in Pygoscelis adeliae: CYP3A4 [Numata 2004]

References:
[Zhao 1996] Zhao, X.J.; Yokoyama, H.; Chiba, K.; Wanwimolruk, S.; Ishizaki, T. Identification of human cytochrome P450 isoforms involved in the hydroxylation of quinine by human liver microsomes and nine recombinant human cytochromes P450 (1996), J. Pharmacol. Exp. Ther., 279, 1327-1334.
[Zhao 1997a] Zhao, X.J.; Kawashiro, T.; Ishizaki, T. Mutual inhibition between quinine and etoposide by human liver microsomes. Evidence for cytochrome P4503A4 involvement in their major metabolic pathways (1997), Drug Metab. Dispos., 26, 188-191.
[Zhao 1997b] Zhao, X.J.; Ishizaki, T. The in vitro hepatic metabolism of quinine in mice, rats and dogs: comparison with human liver microsomes (1997), J. Pharmacol. Exp. Ther., 283, 1168-1176.
[Relling 1992] Relling, M.V.; Evans, R.; Dass, C.; Desiderio, D.M.; Nemec, J. Human cytochrome P450 metabolism of teniposide and etoposide (1992), J. Pharmacol. Exp. Ther., 261, 491-496.
[Mirghani 2006] Mirghani, R.A.; Sayi, J.; Aklillu, E.; Allqvist, A.; Jande, M.; Wennerholm, A.; Eriksen, J.; Herben, V.M.; Jones, B.C.; Gustafsson, L.L.; Bertilsson, L. CYP3A5 genotype has significant effect on quinine 3-hydroxylation in Tanzanians, who have lower total CYP3A activity than a Swedish population (2006), Pharmacogenet. Genomics, 16, 637-645.
[Allqvist 2007] Allqvist, A.; Miura, J.; Bertilsson, L.; Mirghani, R.A. Inhibition of CYP3A4 and CYP3A5 catalyzed metabolism of alprazolam and quinine by ketoconazole as racemate and four different enantiomers (2007), Eur. J. Clin. Pharmacol., 63, 173-179.
[Wanwimolruk 2009] Wanwimolruk, S.; Wong, K.; Wanwimolruk, P. Variable inhibitory effect of different brands of commercial herbal supplements on human cytochrome P-450 CYP3A4 (2009), Drug Metabol. Drug Interact., 24, 17-35.
[Diczfalusy 2008] Diczfalusy, U.; Miura, J.; Roh, H.K.; Mirghani, R.A.; Sayi, J.; Larsson, H.; Bodin, K.G.; Allqvist, A.; Jande, M.; Kim, J.W.; Aklillu, E.; Gustafsson, L.L.; Bertilsson, L. 4Beta-hydroxycholesterol is a new endogenous CYP3A marker: relationship to CYP3A5 genotype, quinine 3-hydroxylation and sex in Koreans, Swedes and Tanzanians (2008), Pharmacogenet. Genomics, 18, 201-208.
[Zhang 1997] Zhang, H.; Coville, P.F.; Walker, R.J.; Miners, J.O.; Birkett, D.J.; Wanwimolruk, S. Evidence for involvement of human CYP3A in the 3-hydroxylation of quinine (1997), Br. J. Clin. Pharmacol., 43, 245-252 .
[Zhao 1997c] Zhao, X.J.; Ishizaki, T. Metabolic interactions of selected antimalarial and non-antimalarial drugs with the major pathway (3-hydroxylation) of quinine in human liver microsomes (1997), Br. J. Clin. Pharmacol., 44, 505-511 .
[Wanwimolruk 2002] Wanwimolruk, S.; Paine, M.F.; Pusek, S.N.; Watkins, P.B. Is quinine a suitable probe to assess the hepatic drug-metabolizing enzyme CYP3A4? (2002), Br. J. Clin. Pharmacol., 54, 643-651 .
[Mirghani 1999] Mirghani, R.A.; Hellgren, U.; Westerberg, P.A.; Ericsson, O.; Bertilsson, L.; Gustafsson, L.L. The roles of cytochrome P450 3A4 and 1A2 in the 3-hydroxylation of quinine in vivo (1999), Clin. Pharmacol. Ther., 66, 454-460 .
[Numata 2004] Numata, M.; Fawcett, J.P.; Rosengren, R.J.; Wanwimolruk, S. Ontogeny of hepatic microsomal 3-hydroxylation of quinine in Adelie Penguins (2004), Comp. Biochem. Physiol. C, 138, 53-58 .
[Mirghani 2002] Mirghani, R.A.; Yasar, U.; Zheng, T.; Cook, J.M.; Gustafsson, L.L.; Tybring, G.; Ericsson, O. Enzyme kinetics for the formation of 3-hydroxyquinine and three new metabolites of quinine in vitro; 3-hydroxylation by CYP3A4 is indeed the major metabolic pathway (2002), Drug Metab. Dispos., 30, 1368-1371 .
[Mirghani 2003] Mirghani, R.A.; Ericsson, O.; Tybring, G.; Gustafsson, L.L.; Bertilsson, L. Quinine 3-hydroxylation as a biomarker reaction for the activity of CYP3A4 in man (2003), Eur. J. Clin. Pharmacol., 59, 23-28 .
[Igbinoba 2015] Igbinoba, S.I.; Akanmu, M.A.; Onyeji, C.O.; Soyinka, J.O.; Owolabi, A.R.; Nathaniel, T.I.; Pullela, S.V.; Cook, J.M. Influence of a Nigerian honey on CYP3A4 biotransformation of quinine in healthy volunteers (2015), J. Clin. Pharm. Ther., 40, 545-549 .